Organism: Homo sapiens

Regulation collected from pathway and interaction resources:
- Binding partners, no direction known: APC [SPIKE; PMID 20936779]; HNRNPM [HPRD, SPIKE; PMID 16189514, 17145710]; MRPS9 [HPRD, SPIKE; PMID 16169070, 17145710]

Intercellular roles and location: intracellular, transmembrane

Target: RBM4B
Identifier: Q9BQ04
Protein name: RNA-binding protein 4B